Cannabigerolate
KEGG compound C20406
Also called: CBGA

[Properties]
* Formula: C22H32O4
* Exact mass: 360.2301
* Mol weight: 360.49

[Reactions]
* Cannabigerolate + Oxygen <=> Cannabidiolic acid + Hydrogen peroxide (R10160, EC 1.21.3.8)
* Geranyl diphosphate + 2,4-Dihydroxy-6-pentylbenzoate <=> Diphosphate + Cannabigerolate (R10176, EC 2.5.1.102)
* Cannabigerolate + Oxygen <=> Delta9-Tetrahydrocannabinolate + Hydrogen peroxide (R12101, EC 1.21.3.7)

[Pathways]
* Biosynthesis of various plant secondary metabolites (map00999)
* Metabolic pathways (map01100)
* Biosynthesis of secondary metabolites (map01110)

[Modules]
* Cannabidiol biosynthesis, malonyl-CoA => cannabidiol/dronabinol (M00894)

[Classification]
* Lipids > PK  Polyketides > PK15 Phenolic lipids > PK1504 Anacardic acids and derivatives

[Cross-references]
* CAS: 25555-57-1
* PubChem: 163312143
